Regulation of PARP2 activity by PARP1 and recruitment of APLF to DNA damage sites (Human)
GO-CAM causal activity model. Organism: Homo sapiens.

Activities:
1. NAD+ poly-ADP-ribosyltransferase activity, enabled by PARP1 [PMID 30104678]
   occurs in: site of DNA damage [PMID 30104678]
   part of: DNA repair [PMID 30104678]
   directly positively regulates (+) step 2 (PARP2 poly-ADP-D-ribose modification-dependent protein binding) [PMID 30104678]
2. poly-ADP-D-ribose modification-dependent protein binding, enabled by PARP2 [PMID 30104678]
   input: PARP1 [PMID 30104678]
   occurs in: site of DNA damage [PMID 30104678]
   part of: DNA repair [PMID 30104678]
   directly positively regulates (+) step 3 (PARP2 NAD+ poly-ADP-ribosyltransferase activity) [PMID 30104678]
3. NAD+ poly-ADP-ribosyltransferase activity, enabled by PARP2 [PMID 30104678]
   occurs in: site of DNA damage [PMID 30104678]
   part of: DNA repair [PMID 30104678]
   directly positively regulates (+) step 4 (APLF poly-ADP-D-ribose binding) [PMID 30104678]
4. poly-ADP-D-ribose binding, enabled by APLF [PMID 30104678]
   occurs in: site of DNA damage [PMID 30104678]
   part of: DNA repair [PMID 30104678]
   directly positively regulates (+) step 5 (APLF histone chaperone activity) [PMID 30104678]
5. histone chaperone activity, enabled by APLF [PMID 21211722]
   occurs in: site of DNA damage [PMID 21211722]
   part of: DNA repair-dependent chromatin remodeling (part of DNA repair (part of protein localization to chromatin)) [PMID 21211722]
   directly positively regulates (+) step 6 (MACROH2A1 structural constituent of chromatin) [PMID 21211722]
6. structural constituent of chromatin, enabled by MACROH2A1 [PMID 21211722]
   occurs in: site of DNA damage [PMID 21211722]
   part of: DNA repair [PMID 21211722]

Gene products: APLF, MACROH2A1, PARP1, PARP2